Organism: Escherichia coli str. K-12 substr. MG1655
Source: Abasy Atlas
Method: natural decomposition of the regulatory network into locally independent modules

Genes:
- alpA: AlpA DNA-binding transcriptional activator; CP4-57 prophage
- phoR: PhoR

Regulatory module: Module M51: phosphate ion transport
Enriched processes: phosphate ion transport (GO:0006817, q = 3.8e-02); cellular response to phosphate starvation (GO:0016036, q = 3.8e-02)
